Saccharomyces cerevisiae S288C: enzymatic reactions outside pathways, EC 1.5

Source: YeastCyc

Reactions:
- a ubiquinone + a reduced electron-transfer flavoprotein [in] => a ubiquinol + an oxidized electron-transfer flavoprotein [in] + H+ [in] (EC 1.5.5.1; RXN66-550)
   enzyme: putative electron-transferring-flavoprotein dehydrogenase, encoded by CIR2 (YOR356W)
- riboflavin + NAD(P)H + 2 H+ => reduced riboflavin + NAD(P)+ (EC 1.5.1.41; RXN-12445)
   enzyme: bifunctional chorismate synthase/riboflavin reductase [NAD(P)H], encoded by ARO2 (YGL148W)
- N1-acetylspermidine + oxygen + H2O => putrescine + 3-acetamidopropanal + hydrogen peroxide (EC 1.5.3.13, 1.5.3.17; RXN-12091)
   enzyme: N1-acetylspermidine oxidase, encoded by FMS1 (YMR020W); evidence: experimental, PMID 12670477
- N8-acetylspermidine + oxygen + H2O => propane-1,3-diamine + 4-acetamidobutanal + hydrogen peroxide (EC 1.5.3.15; RXN-10463)
   enzyme: N8-acetylspermidine oxidase, encoded by FMS1 (YMR020W); evidence: experimental, PMID 12670477
- a reduced electron-transfer flavoprotein + ubiquinone-6 => an oxidized electron-transfer flavoprotein + ubiquinol-6 + H+ (EC 1.5.5.1; 1.5.5.1-RXN-YEAST)
   enzyme: Changed Intracellular Redox state, encoded by CIR2 (YOR356W)
- NAD(P)H + (3R,5S)-3-hydroxy-1-pyrroline-5-carboxylate + 2 H+ => trans-4-hydroxy-L-proline + NAD(P)+ (EC 1.5.1.2; RXN66-546)
   enzyme: pyrroline-5-carboxylate reductase, encoded by PRO3 (YER023W)
- N1-acetylspermine + oxygen + H2O => spermidine + 3-acetamidopropanal + hydrogen peroxide (EC 1.5.3.13; RXN-9940)
   enzyme: polyamine oxidase, encoded by FMS1 (YMR020W)
- 7,8-dihydrofolate monoglutamate + NADPH + H+ => tetrahydropteroyl mono-L-glutamate + NADP+ (EC 1.5.1.3; RXN-19329)
   enzyme: dihydrofolate reductase, encoded by DFR1 (YOR236W)
- a folate + NADPH + H+ => a 7,8-dihydrofolate + NADP+ (EC 1.5.1.3; RXN-18357)
   enzyme: dihydrofolate reductase, encoded by DFR1 (YOR236W)
